FOXA2 (forkhead box A2)
Signalling relations curated in SPIKE. Organism: Homo sapiens.

- Downstream: FOXA2 regulates (effect not stated) CYP7A1 by transcription regulation [Krivan 2001, PMID 11544200]
- Downstream: FOXA2 regulates (effect not stated) DDC by transcription regulation [Raynal 1998, PMID 9602135]
- Downstream: FOXA2 regulates (effect not stated) APOA1 by transcription regulation [Harnish 1994, PMID 7961760]
- Downstream: FOXA2 regulates (effect not stated) TFF1 by transcription regulation [Beck 1999, PMID 10073575]
- Downstream: FOXA2 regulates (effect not stated) EPHX1 by transcription regulation [Liang 2005, PMID 15465926]
- Downstream: FOXA2 regulates (effect not stated) G6PC1 by transcription regulation [Krivan 2001, PMID 11544200]
- Interacts with: NCOA1 [PMID 11069927]; GSC [PMID 12642491]; ONECUT1 [PMID 12509444]; C1QBP (IP) [PMID 16713569]; LHX1 [PMID 12642491]; OTX2 (IP) [PMID 16713569]; TLE1 [PMID 10748198]; NKX2-1 [PMID 17220277]; TP53 [PMID 15743813]; CSNK2B (IP) [PMID 16713569]; EN2 [PMID 12642491]